A KEGG ortholog group

## Functional classification
* KEGG Orthology (KO) > Not Included in Pathway or Brite > Unclassified: metabolism > Enzymes with EC numbers
* Enzymes > 2. Transferases > 2.1  Transferring one-carbon groups > 2.1.1  Methyltransferases > 2.1.1.388  proline betaine---corrinoid protein Co-methyltransferase

Name of this ortholog: proline betaine --- corrinoid protein Co-methyltransferase
KEGG ortholog K26847
Symbol: mtpB
EC: 2.1.1.388

## Cross-references
* COG: COG5598

## References
* Picking JW et al. MtpB, a member of the MttB superfamily from the human intestinal acetogen Eubacterium limosum, catalyzes proline betaine demethylation. J Biol Chem 294:13697-13707 (2019) doi:10.1074/jbc.RA119.009886
